Curated chemical-gene interactions, Comparative Toxicogenomics Database
Organism: organism not stated

Interactions in context:
- the compound analog inhibits the reaction [GSR results in increased reduction of Glutathione Disulfide] (PMID 15621716)
- Cisapride inhibits the reaction [KCNH2 protein results in increased transport of the compound] (PMID 20208034)
- Haloperidol inhibits the reaction [KCNH2 protein results in increased transport of the compound] (PMID 20208034)
- KCNH2 protein results in increased transport of the compound (PMID 20208034)
- KCNN1 protein affects the transport of the compound (PMID 18774291, 18824351)
- KCNN2 protein affects the transport of the compound (PMID 18774291, 18824351)
- KCNN3 protein affects the transport of the compound (PMID 18774291, 18824351)
- KCNQ1 protein affects the transport of the compound (PMID 22910039)
- 10,10-bis(4-pyridinylmethyl)-9(10H)-anthracenone inhibits the reaction [[KCNQ2 protein binds to KCNQ3 protein] which results in increased transport of the compound] (PMID 20208034)
- [KCNQ2 protein binds to KCNQ3 protein] which results in increased transport of the compound (PMID 20208034)
- linopirdine inhibits the reaction [[KCNQ2 protein binds to KCNQ3 protein] which results in increased transport of the compound] (PMID 20208034)

Compound: Thallium (MeSH D013793)
